hsd17b2 (ZFIN:ZDB-GENE-040928-1)
GO-CAM causal activity model. Organism: Danio rerio.

Annotated activities:
- hsd17b2 has not estradiol 17-beta-dehydrogenase [NAD(P)+] activity [PMID 17085046]
- hsd17b2 has not testosterone dehydrogenase (NAD+) activity [PMID 17085046]
- hsd17b2 has steroid dehydrogenase activity [PMID 15358559]